L-gulono-1,4-lactone + H2O = L-gulonate + H(+)
Rhea reaction RHEA:42516

Participants:
- L-gulono-1,4-lactone: CHEBI:17587; formula C6H10O6, charge 0; SMILES O=C1O[C@H]([C@@H](O)CO)[C@H](O)[C@@H]1O
- H2O [water]: CHEBI:15377; formula H2O, charge 0; SMILES O
- L-gulonate: CHEBI:13115; formula C6H11O7, charge -1; SMILES O=C([O-])[C@@H](O)[C@@H](O)[C@H](O)[C@@H](O)CO
- H(+) [hydron]: CHEBI:15378; formula H, charge 1; SMILES [H+]
Reaction SMILES (left to right): [H][C@]1([C@@H](O)CO)OC(=O)[C@@H](O)[C@H]1O.[H]O[H]>>O=C([O-])[C@@H](O)[C@@H](O)[C@H](O)[C@@H](O)CO.[H+]
Status: approved, chemically balanced.
Cross-references: MetaCyc RXN-8783; KEGG R02933

Literature: PMID:16585534
